# EPHA7 (EPH receptor A7)

Organism: Homo sapiens
Source: PhosphoSitePlus kinase-substrate dataset
Notation: residue and position, then seven residues on each side, with modifiable residues in lower case

Substrates (1):
- GLO1 (glyoxalase I): Y136 GIAVPDVysACkRFE in Glyoxalase (in vivo)
